Organism: Mycobacterium abscessus ATCC 19977
Source: RegPrecise 3
Regulator type: Transcription factor
Regulation mode: repressor
Size: 4 genes in 3 operons
Method: comparative genomics reconstruction; positions are relative to the first gene's start codon

Regulated operons:
- COG2331. Site: CTAGCACTCCAAGCGGTAGAGTGCTAG at -63 (score 6.6). Genes: COG2331 (MAB_1084c): Conserved hypothetical protein.
- groL2. Sites: CTTGCACTCGCCATGGCCGAGTGCTAA at -166 (score 6.7); TTGGCACTCACGACCGGTGAGTGCTAG at -131 (score 6.5). Genes: groL2 (MAB_0650): Heat shock protein 60 family chaperone GroEL.
- groS-groL. Site: CTAGCACTCTCATGTATAGAGTGCTAG at -162 (score 6.9). Genes: groS (MAB_3732c): Heat shock protein 60 family co-chaperone GroES; groL (MAB_3731c): Heat shock protein 60 family chaperone GroEL.

Regulon: HrcA regulon
Biological process: Heat shock response
Effector: Heat shock
Regulator family: HrcA
Regulator locus tag: MAB_1665
Regulog: HrcA - Mycobacteriaceae
